Flavonoid biosynthesis in Citrus unshiu (Satsuma mandarin) (Citrus nobilis var. unshiu)

Class: Secondary metabolite biosynthesis

Member: Flavonol synthase/flavanone 3-hydroxylase, gene FLS, UniProt Q9ZWQ9, EC 1.14.11.9, 1.14.20.6
  a (2R,3R)-dihydroflavonol + 2-oxoglutarate + O2 = a flavonol + succinate + CO2 + H2O [RHEA:21088]
  a (2S)-flavan-4-one + 2-oxoglutarate + O2 = a (2R,3R)-dihydroflavonol + succinate + CO2 [RHEA:18621]
  Cofactors: Fe cation, L-ascorbate
  Location: Cytoplasm
  Function: Catalyzes the formation of flavonols from dihydroflavonols. It can act on dihydrokaempferol to produce kaempferol, on dihydroquercetin to produce quercitin and on dihydromyricetin to produce myricetin (By similarity).
